Organism: Mus musculus
Source: TRRUST v2
Content: regulatory links found by sentence-based text mining and checked by hand

Activated targets (6):
- Atoh1 (atonal bHLH transcription factor 1): PMID 24715462
- Bglap (bone gamma carboxyglutamate protein): PMID 12145306
- Dlx5 (distal-less homeobox 5): PMID 15383550
- Ihh (Indian hedgehog): PMID 18682398
- Neurod6 (neurogenic differentiation 6): PMID 24715462
- Sp7 (Sp7 transcription factor 7): PMID 12925529

Repressed targets (10):
- Alpl (alkaline phosphatase, liver/bone/kidney): PMID 15383550
- Bglap2 (bone gamma-carboxyglutamate protein 2): PMID 15131132
- Dkk1 (dickkopf WNT signaling pathway inhibitor 1): PMID 18487199
- Dlx2 (distal-less homeobox 2): PMID 11763998
- Mepe (matrix extracellular phosphoglycoprotein with ASARM motif (bone)): PMID 19617624
- Myocd (myocardin): PMID 17030628
- Pparg (peroxisome proliferator activated receptor gamma): PMID 12925529
- Runx2 (runt related transcription factor 2): PMID 16115867, 17060321
- Srf (serum response factor): PMID 17030628
- Tagln (transgelin): PMID 17030628

Targets, direction not stated (4):
- Ets1 (Ets proto-oncogene 1, transcription factor): PMID 23284303
- Dspp (dentin sialophosphoprotein): PMID 20843790
- Lss (lanosterol synthase): PMID 9556061
- Enpp1 (ectonucleotide pyrophosphatase/phosphodiesterase 1): PMID 20803545

Transcription factor: Msx2 (msh homeobox 2)
